MNXR119784: monogalactosyldiacylglycerol synthase

Reaction: UDP (MNXM1102128) + H(+) (MNXM1) + 1-(9Z-octadecenoyl)-2-hexadecanoyl-3-beta-D-galactosyl-sn-glycerol (MNXM9557) = UDP-alpha-D-galactose (MNXM1104754) + 1-(9Z-octadecenoyl)-2-hexadecanoyl-sn-glycerol (MNXM49574)
Mass and charge balanced.
Compounds:
- UDP (MNXM1102128; chebi:58223), C9H11N2O12P2, charge -3, SMILES O=C1C=CN([C@@H]2O[C@H](COP(=O)([O-])OP(=O)([O-])[O-])[C@@H](O)[C@H]2O)C(=O)N1
- H(+) (MNXM1; mnx:PROTON), H, charge 1, SMILES [H+]
- 1-(9Z-octadecenoyl)-2-hexadecanoyl-3-beta-D-galactosyl-sn-glycerol (MNXM9557; chebi:90507), C43H80O10, charge 0, SMILES CCCCCCCC/C=C\CCCCCCCC(=O)OC[C@H](CO[C@@H]1O[C@H](CO)[C@H](O)[C@H](O)[C@H]1O)OC(=O)CCCCCCCCCCCCCCC
- UDP-alpha-D-galactose (MNXM1104754; chebi:66914), C15H22N2O17P2, charge -2, SMILES O=C1C=CN([C@@H]2O[C@H](COP(=O)([O-])OP(=O)([O-])O[C@H]3O[C@H](CO)[C@H](O)[C@H](O)[C@H]3O)[C@@H](O)[C@H]2O)C(=O)N1
- 1-(9Z-octadecenoyl)-2-hexadecanoyl-sn-glycerol (MNXM49574; chebi:75447), C37H70O5, charge 0, SMILES CCCCCCCC/C=C\CCCCCCCC(=O)OC[C@H](CO)OC(=O)CCCCCCCCCCCCCCC
EC numbers: 2.4.1.46 (monogalactosyldiacylglycerol synthase)

The same reaction in each source database:
- MetaCyc RXN-16027: UDP-alpha-D-galactose + 1-oleoyl-2-palmitoyl-sn-glycerol => 1-18:1-2-16:0-monogalactosyldiacylglycerol + UDP + H+
- Rhea 48496: 1-(9Z-octadecenoyl)-2-hexadecanoyl-sn-glycerol + UDP-alpha-D-galactose = 1-(9Z-octadecenoyl)-2-hexadecanoyl-3-beta-D-galactosyl-sn-glycerol + UDP + H(+)
- ModelSEED rxn44722: UDP-D-galactopyranose + 1-oleoyl-2-palmitoyl-glycerol = UDP + 1-(9Z-octadecenoyl)-2-hexadecanoyl-3-O-beta-D-galactosyl-sn-glycerol
